An enzyme

[Reaction]
a cyclic alcohol + a quinone = a cyclic ketone + a quinol

[Reactions in KEGG]
Cyclic alcohol + Quinone <=> Cyclic ketone + Hydroquinone (R09742)

[Substrates]
cyclic alcohol; quinone

[Products]
cyclic ketone; quinol

This enzyme is cyclic alcohol dehydrogenase (quinone).
EC 1.1.5.7
Class: Oxidoreductases > Acting on the CH-OH group of donors > With a quinone or similar compound as acceptor
Systematic name: cyclic alcohol:quinone oxidoreductase
Also called: cyclic alcohol dehydrogenase; MCAD

[Comment]
This enzyme oxidizes a wide variety of cyclic alcohols. Some minor enzyme activity is found with aliphatic secondary alcohols and sugar alcohols, but not primary alcohols. The enzyme is unable to catalyse the reverse reaction of cyclic ketones or aldehydes to cyclic alcohols. This enzyme differs from EC 1.1.5.5, alcohol dehydrogenase (quinone), which shows activity with ethanol [1].

[History]
EC 1.1.5.7 created 2010

[References]
Moonmangmee D et al. Purification and characterization of membrane-bound quinoprotein cyclic alcohol dehydrogenase from Gluconobacter frateurii CHM 9. Biosci Biotechnol Biochem 65:2763-72 (2001) PMID:11826975
